Organism: Rickettsia bellii (strain RML369-C)

Sub-pathway: UDP-alpha-D-glucuronate from UDP-alpha-D-glucose
Step 1 of 1: UDP-glucose 6-dehydrogenase, gene udg (RBE_0075), UniProt Q1RKF8, EC 1.1.1.22
  UDP-alpha-D-glucose + 2 NAD(+) + H2O = UDP-alpha-D-glucuronate + 2 NADH + 3 H(+) [RHEA:23596]

Pathway: UDP-alpha-D-glucuronate biosynthesis (nucleotide-sugar biosynthesis) in Rickettsia bellii (strain RML369-C).
